FBXL15: innate immunity interactions
Curated in InnateDB. Organism: Homo sapiens.

- CUL1 interacts with FBXL15 (physical association). affinity chromatography technology, PMID 21145461; affinity chromatography technology, PMID 21572392; anti tag coimmunoprecipitation, epithelial cell, embryonic kidney cell line, PMID 21145461